Possible Homo sapiens genes, matched automatically to the figure's text: LPA, RHO, SRF

Caption: Rho GTPase signaling pathway represents a convergent approach to targeting fibrosis. Many current drugs being developed for fibrotic diseases are targeting specific receptors known to be involved in stimulating fibroblasts into myofibroblasts. Interestingly, many of these specific receptor systems converge onto Rho small GTPase signaling. GTP-bound active Rho can interact with downstream effector proteins, most notably Rho-associated, coiled-coil containing protein kinase (ROCK) kinase and mouse diaphanous-related formin-1 (mDia1), which together initiate and stabilize actin stress fibers. This increase in F-actin and resulting decrease in G-actin monomers frees myocardin-related transcription factor (MRTF) to translocate into the nucleus where it cooperates with serum response factor (SRF) to induce gene transcription. Many MRTF/SRF target genes are known drivers of fibrosis including connective tissue growth factor (CTGF), α-smooth muscle actin (α-SMA), and collagen; together this activation of gene transcription induces and maintains the activation of fibroblasts to myofibroblasts. GPCR, G protein-coupled receptor; TGFβ, transforming growth factor-β.
Paper: Cellular Mechanisms of Tissue Fibrosis. 8. Current and future drug targets in fibrosis: focus on Rho GTPase-regulated gene transcription. Pei-Suen Tsou, et al. Am J Physiol Cell Physiol. 2014 Jul 1;307(1):C2-C13. PMC4080186, F1
Pathway figure: Rho GTPase signaling pathway represents a convergent approach to targeting fibrosis
